Context-dependent TGFB signaling pathway
Switching Roles of TGF-β in Cancer Development: Implications for Therapeutic Target and Biomarker Studies. Nan Sun, et al. J Clin Med. 2016 Dec;5(12):109. PMC5184782, Figure 1

Schematic diagram of the context-dependent TGF-β signaling pathway.

Candidate Homo sapiens genes, from OCR of the figure and alias matching: DAB2, GRB2, ITGB3, SRC, PEAK1, ZEB1, SMAD2, SMAD3, SMAD4, GLI2, SMAD7, SIX1, YAP1
